Reaction catalysed:
- a lipid X + a UDP-2-N,3-O-bis[(3R)-3-hydroxyacyl]-alpha-D-glucosamine = a lipid A disaccharide + UDP + H(+)
Rhea reactions: 2-N,3-O-bis[(3R)-3-hydroxytetradecanoyl]-alpha-D-glucosaminyl 1-phosphate + UDP-2-N,3-O-bis[(3R)-3-hydroxytetradecanoyl]-alpha-D-glucosamine = lipid A disaccharide (E. coli) + UDP + H(+) (RHEA:22668); a lipid X + a UDP-2-N,3-O-bis[(3R)-3-hydroxyacyl]-alpha-D-glucosamine = a lipid A disaccharide + UDP + H(+) (RHEA:67828)
Pathways recorded on its proteins:
- Bacterial outer membrane biogenesis; LPS lipid A biosynthesis (198)
- Glycolipid biosynthesis; lipid IV(A) biosynthesis; lipid IV(A) from (3R)-3-hydroxytetradecanoyl-[acyl-carrier-protein] and UDP-N-acetyl-alpha-D-glucosamine (60)

Swiss-Prot proteins (258 in 255 organisms):
- Acidobacterium capsulatum (strain ATCC 51196 / DSM 11244 / BCRC 80197 / JCM 7670 / NBRC 15755 / NCIMB 13165 / 161): lpxB (C1F718)
- Acinetobacter baylyi (strain ATCC 33305 / BD413 / ADP1): lpxB (Q6FA07)
- Actinobacillus pleuropneumoniae serotype 3 (strain JL03): lpxB (B0BRG6)
- Actinobacillus pleuropneumoniae serotype 5b (strain L20): lpxB (A3MY79)
- Actinobacillus pleuropneumoniae serotype 7 (strain AP76): lpxB (B3GZJ7)
- Aeromonas hydrophila subsp. hydrophila (strain ATCC 7966 / DSM 30187 / BCRC 13018 / CCUG 14551 / JCM 1027 / KCTC 2358 / NCIMB 9240 / NCTC 8049): lpxB (A0KHH6)
- Albidiferax ferrireducens (strain ATCC BAA-621 / DSM 15236 / T118) (Rhodoferax ferrireducens): lpxB (Q21WX7)
- Alcanivorax borkumensis (strain ATCC 700651 / DSM 11573 / NCIMB 13689 / SK2): lpxB (Q0VQE4)
- Aliivibrio fischeri (strain ATCC 700601 / ES114) (Vibrio fischeri): lpxB (Q5E3F2)
- Aliivibrio fischeri (strain MJ11) (Vibrio fischeri): lpxB (B5F9W3)
- Aliivibrio salmonicida (strain LFI1238) (Vibrio salmonicida (strain LFI1238)): lpxB (B6EJW7)
- Alkalilimnicola ehrlichii (strain ATCC BAA-1101 / DSM 17681 / MLHE-1): lpxB (Q0A7J2)
- Alteromonas mediterranea (strain DSM 17117 / CIP 110805 / LMG 28347 / Deep ecotype): lpxB (B4RVJ5)
- Anaeromyxobacter dehalogenans (strain 2CP-C): lpxB (Q2IL69)
- Anaeromyxobacter dehalogenans (strain ATCC BAA-258 / DSM 21875 / 2CP-1): lpxB (B8JE78)
- Anaeromyxobacter sp. (strain K): lpxB (B4UHR6)
- Aquifex aeolicus (strain VF5): lpxB (O67420)
- Arabidopsis thaliana (Mouse-ear cress): LPXB (F4IF99)
- Aromatoleum aromaticum (strain DSM 19018 / LMG 30748 / EbN1) (Azoarcus sp. (strain EbN1)): lpxB (Q5NZG2)
- Azoarcus olearius: lpxB (A1K6Q8)
- Azotobacter vinelandii (strain DJ / ATCC BAA-1303): lpxB (C1DST3)
- Blochmanniella floridana: lpxB (Q7VRD3)
- Blochmanniella pennsylvanica (strain BPEN): lpxB (Q493B9)
- Bordetella avium (strain 197N): lpxB (Q2L147)
- Bordetella bronchiseptica (strain ATCC BAA-588 / NCTC 13252 / RB50) (Alcaligenes bronchisepticus): lpxB (Q7WJ81)
- Bordetella parapertussis (strain 12822 / ATCC BAA-587 / NCTC 13253): lpxB (Q7WA47)
- Bordetella pertussis (strain Tohama I / ATCC BAA-589 / NCTC 13251): lpxB (Q7VYB7)
- Bordetella petrii (strain ATCC BAA-461 / DSM 12804 / CCUG 43448 / CIP 107267 / Se-1111R): lpxB (A9INR9)
- Bradyrhizobium diazoefficiens (strain JCM 10833 / BCRC 13528 / IAM 13628 / NBRC 14792 / USDA 110): lpxB (Q89KQ7)
- Burkholderia ambifaria (strain ATCC BAA-244 / DSM 16087 / CCUG 44356 / LMG 19182 / AMMD) (Burkholderia cepacia (strain AMMD)): lpxB (Q0BE28)
- Burkholderia ambifaria (strain MC40-6): lpxB (B1YS61)
- Burkholderia cenocepacia (strain ATCC BAA-245 / DSM 16553 / LMG 16656 / NCTC 13227 / J2315 / CF5610) (Burkholderia cepacia (strain J2315)): lpxB (B4ECL8)
- Burkholderia cenocepacia (strain HI2424): lpxB (A0K8D0)
- Burkholderia lata (strain ATCC 17760 / DSM 23089 / LMG 22485 / NCIMB 9086 / R18194 / 383): lpxB (Q39F56)
- Burkholderia mallei (strain ATCC 23344): lpxB (Q62JD7)
- Burkholderia mallei (strain NCTC 10229): lpxB (A2SB86)
- Burkholderia mallei (strain NCTC 10247): lpxB (A3MKS9)
- Burkholderia mallei (strain SAVP1): lpxB (A1V555)
- Burkholderia multivorans (strain ATCC 17616 / 249): lpxB (A9AIM7)
- Burkholderia orbicola (strain AU 1054): lpxB (Q1BHG9)
- Burkholderia orbicola (strain MC0-3): lpxB (B1JUD7)
- Burkholderia pseudomallei (strain 1106a): lpxB (A3NWL7)
- Burkholderia pseudomallei (strain 1710b): lpxB (Q3JR42)
- Burkholderia pseudomallei (strain 668): lpxB (A3NAT4)
- Burkholderia pseudomallei (strain K96243): lpxB (Q63T25)
- Burkholderia thailandensis (strain ATCC 700388 / DSM 13276 / CCUG 48851 / CIP 106301 / E264): lpxB (Q2SWY5)
- Burkholderia vietnamiensis (strain G4 / LMG 22486) (Burkholderia cepacia (strain R1808)): lpxB (A4JF62)
- Campylobacter jejuni (strain RM1221): lpxB (Q5HWH9)
- Campylobacter jejuni subsp. jejuni serotype O:2 (strain ATCC 700819 / NCTC 11168): lpxB (Q9PIK8)
- Campylobacter jejuni subsp. jejuni serotype O:6 (strain 81116 / NCTC 11828): lpxB (A8FK76)
- Cellvibrio japonicus (strain Ueda107) (Pseudomonas fluorescens subsp. cellulosa): lpxB (B3PBR1)
- Chlamydia abortus (strain DSM 27085 / S26/3) (Chlamydophila abortus): lpxB (Q5L586)
- Chlamydia caviae (strain ATCC VR-813 / DSM 19441 / 03DC25 / GPIC) (Chlamydophila caviae): lpxB (Q821Z3)
- Chlamydia felis (strain Fe/C-56) (Chlamydophila felis): lpxB (Q255P5)
- Chlamydia muridarum (strain MoPn / Nigg): lpxB (Q9PJY4)
- Chlamydia pneumoniae (Chlamydophila pneumoniae): lpxB (Q9Z6U3)
- Chlamydia trachomatis serovar A (strain ATCC VR-571B / DSM 19440 / HAR-13): lpxB (Q3KLU2)
- Chlamydia trachomatis serovar D (strain ATCC VR-885 / DSM 19411 / UW-3/Cx): lpxB (O84416)
- Chromobacterium violaceum (strain ATCC 12472 / DSM 30191 / JCM 1249 / CCUG 213 / NBRC 12614 / NCIMB 9131 / NCTC 9757 / MK): lpxB (Q7NVY1)
- Chromohalobacter israelensis (strain ATCC BAA-138 / DSM 3043 / CIP 106854 / NCIMB 13768 / 1H11) (Chromohalobacter salexigens): lpxB (Q1R020)
- Citrobacter koseri (strain ATCC BAA-895 / CDC 4225-83 / SGSC4696): lpxB (A8ALA6)
- Colwellia psychrerythraea (strain 34H / ATCC BAA-681) (Vibrio psychroerythus): lpxB (Q485F5)
- Coxiella burnetii (strain CbuG_Q212) (Coxiella burnetii (strain Q212)): lpxB (B6J161)
- Coxiella burnetii (strain CbuK_Q154) (Coxiella burnetii (strain Q154)): lpxB (B6J9H1)
- Coxiella burnetii (strain Dugway 5J108-111): lpxB (A9KC41)
- Coxiella burnetii (strain RSA 331 / Henzerling II): lpxB (A9NCA7)
- Coxiella burnetii (strain RSA 493 / Nine Mile phase I): lpxB (Q83DS5)
- Cupriavidus metallidurans (strain ATCC 43123 / DSM 2839 / NBRC 102507 / CH34) (Ralstonia metallidurans): lpxB (Q1LNE5)
- Cupriavidus pinatubonensis (strain JMP 134 / LMG 1197) (Cupriavidus necator (strain JMP 134)): lpxB (Q470F0)
- Dechloromonas aromatica (strain RCB): lpxB (Q47F79)
- Desulfotalea psychrophila (strain LSv54 / DSM 12343): lpxB (Q6ALW0)
- Ectopseudomonas mendocina (strain ymp) (Pseudomonas mendocina): lpxB (A4XWS8)
- Enterobacter sp. (strain 638): lpxB (A4W6S7)
- Erwinia tasmaniensis (strain DSM 17950 / CFBP 7177 / CIP 109463 / NCPPB 4357 / Et1/99): lpxB (B2VHX9)
- Escherichia coli (strain 55989 / EAEC): lpxB (B7LGP4)
- Escherichia coli (strain ATCC 8739 / DSM 1576 / NBRC 3972 / NCIMB 8545 / WDCM 00012 / Crooks): lpxB (B1IQF9)
- Escherichia coli (strain K12 / DH10B): lpxB (B1XD51)
- Escherichia coli (strain K12 / MC4100 / BW2952): lpxB (C4ZRS4)
- Escherichia coli (strain K12): lpxB (P10441)
- Escherichia coli (strain SE11): lpxB (B6HZF6)
- Escherichia coli (strain SMS-3-5 / SECEC): lpxB (B1LGY4)
- Escherichia coli (strain UTI89 / UPEC): lpxB (Q1RG07)
- Escherichia coli O127:H6 (strain E2348/69 / EPEC): lpxB (B7UJ83)
- Escherichia coli O139:H28 (strain E24377A / ETEC): lpxB (A7ZHS2)
- Escherichia coli O157:H7: lpxB (Q8X8X7)
- Escherichia coli O157:H7 (strain EC4115 / EHEC): lpxB (B5Z0G1)
- Escherichia coli O17:K52:H18 (strain UMN026 / ExPEC): lpxB (B7N849)
- Escherichia coli O1:K1 / APEC: lpxB (A1A7M6)
- Escherichia coli O45:K1 (strain S88 / ExPEC): lpxB (B7MBG3)
- Escherichia coli O6:H1 (strain CFT073 / ATCC 700928 / UPEC): lpxB (Q8FL07)
- Escherichia coli O6:K15:H31 (strain 536 / UPEC): lpxB (Q0TLF1)
- Escherichia coli O7:K1 (strain IAI39 / ExPEC): lpxB (B7NIE4)
- Escherichia coli O8 (strain IAI1): lpxB (B7M1Y5)
- Escherichia coli O81 (strain ED1a): lpxB (B7MP42)
- Escherichia coli O9:H4 (strain HS): lpxB (A7ZWC8)
- Escherichia fergusonii (strain ATCC 35469 / DSM 13698 / CCUG 18766 / IAM 14443 / JCM 21226 / LMG 7866 / NBRC 102419 / NCTC 12128 / CDC 0568-73): lpxB (B7LW61)
- Francisella philomiragia subsp. philomiragia (strain ATCC 25017 / CCUG 19701 / FSC 153 / O#319-036): lpxB (B0TXG8)
- Francisella tularensis subsp. holarctica (strain FTNF002-00 / FTA): lpxB (A7NAP6)
- Francisella tularensis subsp. holarctica (strain LVS): lpxB (Q2A4P3)
- Francisella tularensis subsp. holarctica (strain OSU18): lpxB (Q0BN19)
- Francisella tularensis subsp. mediasiatica (strain FSC147): lpxB (B2SFX3)
- Francisella tularensis subsp. novicida (strain ATCC 15482 / CCUG 33449 / U112): lpxB (A0Q7X9)
- Francisella tularensis subsp. tularensis (strain FSC 198): lpxB (Q14G55)
- Francisella tularensis subsp. tularensis (strain SCHU S4 / Schu 4): lpxB (Q5NEQ2)
- Francisella tularensis subsp. tularensis (strain WY96-3418): lpxB (A4IWJ7)
- Geobacter metallireducens (strain ATCC 53774 / DSM 7210 / GS-15): lpxB (Q39T49)
- Geobacter sulfurreducens (strain ATCC 51573 / DSM 12127 / PCA): lpxB (Q74AT9)
- Glaesserella parasuis serovar 5 (strain SH0165) (Haemophilus parasuis): lpxB (B8F5I8)
- Gloeothece citriformis (strain PCC 7424) (Cyanothece sp. (strain PCC 7424)): lpxB (B7KFS1)
- Gluconobacter oxydans (strain 621H) (Gluconobacter suboxydans): lpxB (Q5FUA3)
- Granulibacter bethesdensis (strain ATCC BAA-1260 / CGDNIH1): lpxB (Q0BS63)
- Haemophilus ducreyi (strain 35000HP / ATCC 700724): lpxB (Q7VMW5)
- Haemophilus influenzae (strain 86-028NP): lpxB (Q4QLM6)
- Haemophilus influenzae (strain ATCC 51907 / DSM 11121 / KW20 / Rd): lpxB (P45011)
- Haemophilus influenzae (strain PittEE): lpxB (A5UD44)
- Haemophilus influenzae (strain PittGG): lpxB (A5UII8)
- Hahella chejuensis (strain KCTC 2396): lpxB (Q2SBR1)
- Helicobacter acinonychis (strain Sheeba): lpxB (Q17WJ2)
- Helicobacter pylori (strain ATCC 700392 / 26695) (Campylobacter pylori): lpxB (O25537)
- Helicobacter pylori (strain DSM 105292 / G27): lpxB (B5Z7M7)
- Helicobacter pylori (strain HPAG1): lpxB (Q1CT05)
- Helicobacter pylori (strain J99 / ATCC 700824) (Campylobacter pylori J99): lpxB (Q9ZKY2)
- Helicobacter pylori (strain P12): lpxB (B6JM91)
- Helicobacter pylori (strain Shi470): lpxB (B2USW3)
- Histophilus somni (strain 129Pt) (Haemophilus somnus): lpxB (Q0I4M5)
- Histophilus somni (strain 2336) (Haemophilus somnus): lpxB (B0UW62)
- Hydrogenovibrio crunogenus (strain DSM 25203 / XCL-2) (Thiomicrospira crunogena): lpxB (Q31G55)
- Idiomarina loihiensis (strain ATCC BAA-735 / DSM 15497 / L2-TR): lpxB (Q5QYW1)
- Klebsiella pneumoniae subsp. pneumoniae (strain ATCC 700721 / MGH 78578): lpxB (A6T4Y4)
- Klebsiella variicola (strain 342) (Klebsiella pneumoniae): lpxB (B5Y1I9)
- Koribacter versatilis (strain Ellin345): lpxB (Q1INL4)
- Legionella pneumophila (strain Lens): lpxB1 (Q5WWX7), lpxB2 (Q5WSK6)
- Legionella pneumophila (strain Paris): lpxB1 (Q5X5J5), lpxB2 (Q5X0T2)
- Legionella pneumophila subsp. pneumophila (strain Philadelphia 1 / ATCC 33152 / DSM 7513): lpxB1 (Q5ZVR9), lpxB2 (Q5ZRD7)
- Magnetococcus marinus (strain ATCC BAA-1437 / JCM 17883 / MC-1): lpxB (A0L8R9)
- Mannheimia succiniciproducens (strain KCTC 0769BP / MBEL55E): lpxB (Q65VI1)
- Methylobacillus flagellatus (strain ATCC 51484 / DSM 6875 / VKM B-1610 / KT): lpxB (Q1H152)
- Myxococcus xanthus (strain DK1622): lpxB (Q1D393)
- Neisseria gonorrhoeae (strain ATCC 700825 / FA 1090): lpxB (Q5F5Y6)
- Neisseria meningitidis serogroup A / serotype 4A (strain DSM 15465 / Z2491): lpxB (Q9JX45)
- Neisseria meningitidis serogroup B (strain ATCC BAA-335 / MC58): lpxB (Q9K1F5)
- Neisseria meningitidis serogroup C / serotype 2a (strain ATCC 700532 / DSM 15464 / FAM18): lpxB (A1KRN0)
- Nitrobacter hamburgensis (strain DSM 10229 / NCIMB 13809 / X14): lpxB (Q1QMM4)
- Nitrobacter winogradskyi (strain ATCC 25391 / DSM 10237 / CIP 104748 / NCIMB 11846 / Nb-255): lpxB (Q3SRI5)
- Nitrosococcus oceani (strain ATCC 19707 / BCRC 17464 / JCM 30415 / NCIMB 11848 / C-107): lpxB (Q3JAC1)
- Paraburkholderia phymatum (strain DSM 17167 / CIP 108236 / LMG 21445 / STM815) (Burkholderia phymatum): lpxB (B2JIB3)
- Paraburkholderia phytofirmans (strain DSM 17436 / LMG 22146 / PsJN) (Burkholderia phytofirmans): lpxB (B2T5I1)
- Paraburkholderia xenovorans (strain LB400): lpxB (Q13XC9)
- Paramagnetospirillum magneticum (strain ATCC 700264 / AMB-1) (Magnetospirillum magneticum): lpxB (Q2W4D7)
- Pasteurella multocida (strain Pm70): lpxB (Q9CJK7)
- Pectobacterium atrosepticum (strain SCRI 1043 / ATCC BAA-672) (Erwinia carotovora subsp. atroseptica): lpxB (Q6D8D0)
- Pectobacterium carotovorum subsp. carotovorum (strain PC1): lpxB (C6DAJ6)
- Persephonella marina (strain DSM 14350 / EX-H1): lpxB (C0QR27)
- Photobacterium profundum (strain SS9): lpxB (Q6LN37)
- Photorhabdus laumondii subsp. laumondii (strain DSM 15139 / CIP 105565 / TT01) (Photorhabdus luminescens subsp. laumondii): lpxB (Q7N8N4)
- Prochlorococcus marinus (strain MIT 9303): lpxB (A2C745)
- Prochlorococcus marinus (strain MIT 9313): lpxB (Q7V5X6)
- Proteus mirabilis: lpxB (P72216)
- Pseudoalteromonas translucida (strain TAC 125): lpxB (Q3IIW8)
- Pseudomonas aeruginosa (strain ATCC 15692 / DSM 22644 / CIP 104116 / JCM 14847 / LMG 12228 / 1C / PRS 101 / PAO1): lpxB (Q9HXY8)
- Pseudomonas aeruginosa (strain LESB58): lpxB (B7V7U5)
- Pseudomonas aeruginosa (strain UCBPP-PA14): lpxB (Q02RB5)
- Pseudomonas entomophila (strain DSM 28517 / CCUG 61470 / CECT 7985 / L48): lpxB (Q1I639)
- Pseudomonas fluorescens (strain ATCC BAA-477 / NRRL B-23932 / Pf-5): lpxB (Q4KHG3)
- Pseudomonas fluorescens (strain Pf0-1): lpxB (Q3KH99)
- Pseudomonas fluorescens (strain SBW25): lpxB (C3K6G9)
- Pseudomonas paraeruginosa (strain DSM 24068 / PA7) (Pseudomonas aeruginosa (strain PA7)): lpxB (A6V1E5)
- Pseudomonas putida (strain ATCC 47054 / DSM 6125 / CFBP 8728 / NCIMB 11950 / KT2440): lpxB (Q88MG7)
- Pseudomonas putida (strain ATCC 700007 / DSM 6899 / JCM 31910 / BCRC 17059 / LMG 24140 / F1): lpxB (A5W837)
- Pseudomonas putida (strain GB-1): lpxB (B0KSB2)
- Pseudomonas putida (strain W619): lpxB (B1JBP7)
- Pseudomonas savastanoi pv. phaseolicola (strain 1448A / Race 6) (Pseudomonas syringae pv. phaseolicola (strain 1448A / Race 6)): lpxB (Q48F72)
- Pseudomonas syringae pv. syringae (strain B728a): lpxB (Q4ZWR5)
- Pseudomonas syringae pv. tomato (strain ATCC BAA-871 / DC3000): lpxB (Q886N0)
- Psychromonas ingrahamii (strain DSM 17664 / CCUG 51855 / 37): lpxB (A1SYV0)
- Ralstonia nicotianae (strain ATCC BAA-1114 / GMI1000) (Ralstonia solanacearum): lpxB (Q8XZH8)
- Rhodopseudomonas palustris (strain ATCC BAA-98 / CGA009): lpxB (Q6N5R2)
- Rhodopseudomonas palustris (strain BisB18): lpxB (Q215D6)
- Rhodopseudomonas palustris (strain HaA2): lpxB (Q2IW93)
- Rhodospirillum centenum (strain ATCC 51521 / SW): lpxB (B6IST7)
- Rickettsia akari (strain Hartford): lpxB (A8GN02)
- Rickettsia bellii (strain OSU 85-389): lpxB (A8GU85)
- Rickettsia bellii (strain RML369-C): lpxB (Q1RIC1)
- Rickettsia canadensis (strain McKiel): lpxB (A8EZC6)
- Rickettsia conorii (strain ATCC VR-613 / Malish 7): lpxB (Q92II0)
- Rickettsia felis (strain ATCC VR-1525 / URRWXCal2) (Rickettsia azadi): lpxB (Q4UJN0)
- Rickettsia prowazekii (strain Madrid E): lpxB (Q9ZDK7)
- Rickettsia typhi (strain ATCC VR-144 / Wilmington): lpxB (Q68X51)
- Ruegeria pomeroyi (strain ATCC 700808 / DSM 15171 / DSS-3) (Silicibacter pomeroyi): lpxB (Q5LSU1)
- Saccharophagus degradans (strain 2-40 / ATCC 43961 / DSM 17024): lpxB (Q21HI5)
- Salmonella agona (strain SL483): lpxB (B5F8U3)
- Salmonella arizonae (strain ATCC BAA-731 / CDC346-86 / RSK2980): lpxB (A9MPH9)
- Salmonella choleraesuis (strain SC-B67): lpxB (Q57T26)
- Salmonella dublin (strain CT_02021853): lpxB (B5FJ29)
- Salmonella enteritidis PT4 (strain P125109): lpxB (B5R421)
- Salmonella gallinarum (strain 287/91 / NCTC 13346): lpxB (B5RHG7)
- Salmonella heidelberg (strain SL476): lpxB (B4TK57)
- Salmonella newport (strain SL254): lpxB (B4SV11)
- Salmonella paratyphi A (strain AKU_12601): lpxB (B5BAN9)
- Salmonella paratyphi A (strain ATCC 9150 / SARB42): lpxB (Q5PD72)
- Salmonella paratyphi B (strain ATCC BAA-1250 / SPB7): lpxB (A9N0T2)
- Salmonella paratyphi C (strain RKS4594): lpxB (C0Q6K5)
- Salmonella schwarzengrund (strain CVM19633): lpxB (B4TYE2)
- Salmonella typhi: lpxB (Q8Z9A1)
- Salmonella typhimurium (strain LT2 / SGSC1412 / ATCC 700720): lpxB (Q8ZRN9)
- Serratia proteamaculans (strain 568): lpxB (A8GID3)
- Shewanella amazonensis (strain ATCC BAA-1098 / SB2B): lpxB (A1S4Q3)
- Shewanella baltica (strain OS223): lpxB (B8E7Q3)
- Shewanella frigidimarina (strain NCIMB 400): lpxB (Q085C9)
- Shewanella halifaxensis (strain HAW-EB4): lpxB (B0TP70)
- Shewanella loihica (strain ATCC BAA-1088 / PV-4): lpxB (A3QG90)
- Shewanella oneidensis (strain ATCC 700550 / JCM 31522 / CIP 106686 / LMG 19005 / NCIMB 14063 / MR-1): lpxB (Q8EGG2)
- Shewanella pealeana (strain ATCC 700345 / ANG-SQ1): lpxB (A8H6K3)
- Shewanella putrefaciens (strain CN-32 / ATCC BAA-453): lpxB (A4Y556)
- Shewanella sediminis (strain HAW-EB3): lpxB (A8FY29)
- Shewanella sp. (strain ANA-3): lpxB (A0KZ10)
- Shewanella sp. (strain MR-4): lpxB (Q0HGW8)
- Shewanella sp. (strain MR-7): lpxB (Q0HT75)
- Shewanella sp. (strain W3-18-1): lpxB (A1RLL4)
- Shewanella woodyi (strain ATCC 51908 / MS32): lpxB (B1KNT0)
- Shigella boydii serotype 18 (strain CDC 3083-94 / BS512): lpxB (B2U325)
- Shigella boydii serotype 4 (strain Sb227): lpxB (Q325V8)
- Shigella dysenteriae serotype 1 (strain Sd197): lpxB (Q32JS7)
- Shigella flexneri: lpxB (Q83SL3)
- Shigella flexneri serotype 5b (strain 8401): lpxB (Q0T827)
- Shigella sonnei (strain Ss046): lpxB (Q3Z5H6)
- Sodalis glossinidius (strain morsitans): lpxB (Q2NRM0)
- Solibacter usitatus (strain Ellin6076): lpxB (Q02AZ6)
- Sulfurihydrogenibium sp. (strain YO3AOP1): lpxB (B2V704)
- Synechocystis sp. (strain ATCC 27184 / PCC 6803 / Kazusa): lpxB (Q57310)
- Syntrophotalea carbinolica (strain DSM 2380 / NBRC 103641 / GraBd1) (Pelobacter carbinolicus): lpxB (Q3A550)
- Syntrophus aciditrophicus (strain SB): lpxB (Q2LVL8)
- Thiobacillus denitrificans (strain ATCC 25259 / T1): lpxB (Q3SKM8)
- Trichlorobacter lovleyi (strain ATCC BAA-1151 / DSM 17278 / SZ) (Geobacter lovleyi): lpxB (B3E4H8)
- Verminephrobacter eiseniae (strain EF01-2): lpxB (A1WHV5)
- Vibrio campbellii (strain ATCC BAA-1116): lpxB (A7MY02)
- Vibrio cholerae serotype O1 (strain ATCC 39315 / El Tor Inaba N16961): lpxB (Q9KPW5)
- Vibrio cholerae serotype O1 (strain ATCC 39541 / Classical Ogawa 395 / O395): lpxB (A5F627)
- Vibrio cholerae serotype O1 (strain M66-2): lpxB (C3LQ19)
- Vibrio parahaemolyticus serotype O3:K6 (strain RIMD 2210633): lpxB (Q87MF0)
- Vibrio vulnificus (strain CMCP6): lpxB (Q8DBE8)
- Vibrio vulnificus (strain YJ016): lpxB (Q7MIH2)
- Wigglesworthia glossinidia brevipalpis: lpxB (Q8D2H4)
- Xanthomonas campestris pv. campestris (strain 8004): lpxB (Q4USP7)
- Xanthomonas campestris pv. campestris (strain ATCC 33913 / DSM 3586 / NCPPB 528 / LMG 568 / P 25): lpxB (Q8PAW6)
- Xanthomonas citri pv. citri (strain 306): lpxB (Q8PML8)
- Xanthomonas euvesicatoria pv. vesicatoria (strain 85-10) (Xanthomonas campestris pv. vesicatoria): lpxB (Q3BVL7)
- Xanthomonas oryzae pv. oryzae (strain KACC10331 / KXO85): lpxB (Q5H1F3)
- Xanthomonas oryzae pv. oryzae (strain MAFF 311018): lpxB (Q2P4B8)
- Xylella fastidiosa (strain 9a5c): lpxB (Q9PEI6)
- Xylella fastidiosa (strain M12): lpxB (B0U236)
- Xylella fastidiosa (strain M23): lpxB (B2I7N8)
- Xylella fastidiosa (strain Temecula1 / ATCC 700964): lpxB (Q87EI5)
- Yersinia pestis: lpxB (Q8ZH55)
- Yersinia pseudotuberculosis serotype I (strain IP32953): lpxB (Q667K2)

This is EC 2.4.1.182, lipid-A-disaccharide synthase.
Class: Transferases (EC 2.-.-.-) > Glycosyltransferases (EC 2.4.-.-) > Hexosyltransferases (EC 2.4.1.-)
Comments:
- Involved with EC 2.3.1.129 and EC 2.7.1.130 in the biosynthesis of the phosphorylated glycolipid, lipid A, in the outer membrane of Gram negative bacteria.
